Pathway: phylloquinone biosynthesis
Organism: Prochlorococcus marinus (strain SARG / CCMP1375 / SS120)

Class: Cofactor biosynthesis

Member: 1,4-dihydroxy-2-naphthoyl-CoA hydrolase, gene Pro_0198, UniProt Q7VE16, EC 3.1.2.28
  1,4-dihydroxy-2-naphthoyl-CoA + H2O = 1,4-dihydroxy-2-naphthoate + CoA + H(+) [RHEA:26309]
  Function: Catalyzes the hydrolysis of 1,4-dihydroxy-2-naphthoyl-CoA (DHNA-CoA) to 1,4-dihydroxy-2-naphthoate (DHNA), a reaction involved in phylloquinone (vitamin K1) biosynthesis.
  Evidence for the pathway: by sequence model
Member: 2-succinyl-5-enolpyruvyl-6-hydroxy-3-cyclohexene-1-carboxylate synthase, gene menD (Pro_1054), UniProt Q7VBN8, EC 2.2.1.9
  isochorismate + 2-oxoglutarate + H(+) = 5-enolpyruvoyl-6-hydroxy-2-succinyl-cyclohex-3-ene-1-carboxylate + CO2 [RHEA:25593]
  Cofactors: Mg(2+), Mn(2+), thiamine diphosphate
  Function: Catalyzes the thiamine diphosphate-dependent decarboxylation of 2-oxoglutarate and the subsequent addition of the resulting succinic semialdehyde-thiamine pyrophosphate anion to isochorismate to yield 2-succinyl-5-enolpyruvyl-6-hydroxy-3-cyclohexene-1-carboxylate (SEPHCHC).
  Evidence for the pathway: by sequence model
